# PRLR complex, long/short form (LF/S1b)

Organism: Homo sapiens
Source: CORUM
Cell line: HEK293 cells
Purification: bioluminescence resonance energy transfer; coimmunoprecipitation; far western blotting
Reference: PMID 16556730

The process of receptor dimerization can be either constitutive or ligand dependent. The receptor dimer appears in variant (alternatively spliced) forms: as heterodimer long form (LF, 622 aa) - short form (SF) S1a (376 aa) or S1b (288 aa) and homodimers LF - LF, SF - SF. The LF and both SFs of the hPRLR formed homodimers under nonreducing conditions, independently of PRL, but formed only monomers under reducing conditions. Although SF homodimers and their heterodimers with LF mediate JAK2 activation, the SF heterodimer partner lacks cytoplasmic sequences essential for activation of the JAK2/signal transducer and activator of transcription 5 pathway. This prevents the heterodimeric LF from mediating activation of PRL-induced genes (PMID: 16556730). PRLR (long form, LF, 622 aa) = splice variant/isoform; PRLR (short form 1b, S1b, 288 aa) is a splice variant/isoform of PRLR.

Subunits (1):
- PRLR (prolactin receptor): Prolactin receptor; 1 copies

Functions: prolactin receptor activity; prolactin receptor binding; protein dimerization activity
